MNXR180178: TR_met483_c_p

Reaction: (2S)-liquiritigenin [side 1] = (2S)-liquiritigenin [side 2]
Mass and charge balanced. Transport between compartments.
Compounds:
- (2S)-liquiritigenin (MNXM1370925; chebi:28777), C15H12O4, charge 0, SMILES O=C1C[C@@H](C2=CC=C(O)C=C2)OC2=C1C=CC(O)=C2

The same reaction in each source database:
- ModelSEED rxn32518 (TR_met483_c_p): Liquiritigenin [inside] = Liquiritigenin [outside]
